zic1 (ZFIN:ZDB-GENE-000208-4)
GO-CAM causal activity model. Organism: Danio rerio.

Annotated activities:
- zic1 acts causally upstream of or within embryonic retina morphogenesis in camera-type eye [mutant phenotype: PMID 19528322]
- zic1 acts causally upstream of or within brain development [expression pattern: PMID 9778500]
- zic1 acts causally upstream of or within hindbrain development [mutant phenotype: PMID 18191121]
- zic1 acts causally upstream of or within forebrain morphogenesis [mutant phenotype: PMID 19528322]
- zic1 acts causally upstream of or within fourth ventricle development [mutant phenotype: PMID 18191121]
- zic1 acts causally upstream of or within cell proliferation in hindbrain [genetic interaction: PMID 18191121]
- zic1 has zinc ion binding [sequence similarity: PMID 9778500]